ModelSEED biochemistry: compounds

maggiemycin (cpd35339): formula C22H18O9, charge 0, mass 426.379; SMILES CC[C@@]1(O)CC(=O)c2c(O)c3c(c(O)c2C1C(=O)OC)C(=O)c1cccc(O)c1C3=O; InChIKey FCUPTGDGQULLKX-VXNXSFHZSA-N; MetaCyc CPD-15780; reaction: NADP + epsilon-Rhodomycinone <=> NADPH + H+ + maggiemycin (rxn43939)
3-hydroxy-4-methylhexanoate (cpd35340): formula C7H13O3, charge -1, mass 145.178; SMILES CCC(C)C(O)CC(=O)[O-]; InChIKey BFBQYHBRGKIUEG-UHFFFAOYSA-M; MetaCyc CPD-21087
a linoleate group (cpd35341): formula C18H32O, mass 264.45; synonyms linoleoyl; MetaCyc CPD-17716
14betaH-scalarane-17alpha-19-diol (cpd35343): formula C25H44O2, charge 0, mass 376.621; SMILES CC1(C)CCC[C@@]2(C)C1CC[C@]1(C)C2CC[C@]2(C)[C@@H](CO)[C@](C)(O)CC[C@@H]21; InChIKey VZNYYJUVKNBHLF-TYYWNJPKSA-N; MetaCyc CPD-16980; ChEBI 167130; reaction: H2O + all-E-geranylfarnesol => 14betaH-scalarane-17alpha-19-diol (rxn43958)
1alpha-hydroxy-maackiain (cpd35344): formula C16H12O6, charge 0, mass 300.267; SMILES O=C1C=CC2(O)C(=C1)OC[C@H]1c3cc4c(cc3O[C@H]12)OCO4; InChIKey OUWPRTKEQQGVLY-DYIOSXRMSA-N; MetaCyc CPD-17457; reaction: O2 + H+ + (-)-Maackiain + NADH-P-OR-NOP <=> H2O + NAD-P-OR-NOP + 1alpha-hydroxy-maackiain (rxn46545)
2,6,10,14-tetramethylhexadecane (cpd35345): formula C20H42, charge 0, mass 282.552; SMILES CCC(C)CCCC(C)CCCC(C)CCCC(C)C; InChIKey GGYKPYDKXLHNTI-UHFFFAOYSA-N; synonyms phytane; MetaCyc CPD-15251
polymyxin B3 (cpd35348): formula C55H101N16O13, charge 5, mass 1194.502; SMILES CCCCCCCC(=O)N[C@@H](CC[NH3+])C(=O)N[C@H](C(=O)N[C@@H](CC[NH3+])C(=O)N[C@H]1CCNC(=O)[C@H]([C@@H](C)O)NC(=O)[C@H](CC[NH3+])NC(=O)[C@H](CC[NH3+])NC(=O)[C@H](CC(C)C)NC(=O)[C@@H](Cc2ccccc2)NC(=O)[C@H](CC[NH3+])NC1=O)[C@@H](C)O; InChIKey MUZYEKLWXWDOOD-RUDZPDEXSA-S; MetaCyc CPD-20059
N-acetyl-alpha-D-glucosamine 6-phosphate (cpd35349): formula C8H14NO9P, charge -2, mass 299.174; SMILES CC(=O)N[C@@H]1[C@@H](O)[C@H](O)[C@@H](COP(=O)([O-])[O-])O[C@@H]1O; InChIKey BRGMHAYQAZFZDJ-PVFLNQBWSA-L; MetaCyc CPD-16168; reaction: H+ [inside] + N-acetyl-alpha-D-glucosamine [outside] + PTSH-PHOSPHORYLATED [inside] <=> Protein-Histidines [inside] + N-acetyl-alpha-D-glucosamine 6-phosphate [inside] (rxn41856)
(1beta,2beta,3beta,14alpha)-1,2,3-trihydroxy-14-methyl-13-vinylpodocarp-12-en-11-one (cpd35350): formula C20H30O4, charge 0, mass 334.455; SMILES C=CC1=CC(=O)[C@@H]2C(CC[C@@H]3C(C)(C)[C@H](O)[C@H](O)[C@H](O)[C@@]23C)[C@@H]1C; InChIKey XFRCVLKGZMPUFQ-WNJLVVOVSA-N; MetaCyc CPD-16671
oleoyl phosphate (cpd35351): formula C18H33O5P, charge -2, mass 360.429; SMILES CCCCCCCC/C=C\CCCCCCCC(=O)OP(=O)([O-])[O-]; InChIKey VHHMNNRGNQWMKU-KTKRTIGZSA-L; MetaCyc CPD-21426; reaction: ATP + Oleate <=> ADP + oleoyl phosphate (rxn45709)
phosphatidylethanolamine (1-myristoyl, 2-palmitoleoyl) (cpd35352): formula C35H68NO8P, charge 0, mass 661.898; SMILES CCCCCC/C=C\CCCCCCCC(=O)O[C@H](COC(=O)CCCCCCCCCCCCC)COP(=O)([O-])OCC[NH3+]; InChIKey AZKOMSGSPCBHKK-AVKQKRQHSA-N; MetaCyc CPD-18403
alpha-D-ribopyranose (cpd35356): formula C5H10O5, charge 0, mass 150.131; SMILES O[C@@H]1[C@H](O)[C@H](O)CO[C@@H]1O; InChIKey SRBFZHDQGSBBOR-AIHAYLRMSA-N; MetaCyc CPD-15829
furaquinocin C (cpd35358): formula C22H26O5, charge 0, mass 370.444; SMILES COC1=C(C)C(=O)c2c(cc(O)c3c2OC(C)C3(C)CCC=C(C)C)C1=O; InChIKey GDSPWZDWUUGKIM-UHFFFAOYSA-N; MetaCyc CPD-16661
1,4-bis-{[N-(1-imino-1-guanidino-methyl)]sulfanylmethyl}-3,6-dimethyl-benzene (cpd35359): formula C14H24N8S2, charge 2, mass 370.533; SMILES Cc1cc(CSC(N)=NC(N)=[NH2+])c(C)cc1CSC(N)=NC(N)=[NH2+]; InChIKey UQMGTQSCMRRWFV-UHFFFAOYSA-P; MetaCyc CPD-14445
[(3S)-4-(5-methylhexanoyl)-5-oxooxolan-3-yl]methyl phosphate (cpd35360): formula C12H19O7P, charge -2, mass 306.252; SMILES CC(C)CCCC(=O)C1C(=O)OC[C@H]1COP(=O)([O-])[O-]; InChIKey YXGSMLMVPARSPX-FTNKSUMCSA-L; MetaCyc CPD-19935
4-hydroxy-3,5-dimethoxybenzaldehyde azine (cpd35361): formula C18H20N2O6, charge 0, mass 360.366; SMILES COc1cc(/C=N/N=C/c2cc(OC)c(O)c(OC)c2)cc(OC)c1O; InChIKey YARKTHNUMGKMGS-LQGKIZFRSA-N; synonyms syringaldazine; MetaCyc CPD-17573; reaction: 2 H2O + 2 TMAMQ => O2 + 2 4-hydroxy-3,5-dimethoxybenzaldehyde azine (rxn40560)
aldehydo-D-quinovose (cpd35362): formula C6H12O5, charge 0, mass 164.158; SMILES C[C@@H](O)[C@@H](O)[C@H](O)[C@@H](O)C=O; InChIKey PNNNRSAQSRJVSB-JGWLITMVSA-N; synonyms D-chinovose; D-epifucose; D-glucomethylose; D-quinovose; isorhamnose; isorhodeose; MetaCyc CPD-21255, D-quinovose
1-hydroxy-3-(2',4',7'-undecatrienylidine)triazene (cpd35363): formula C11H17N3O, charge 0, mass 207.275; SMILES CCC/C=C/C/C=C/C=C/C=N/NN=O; InChIKey NKTGCVUIESDXPU-YLEPRARLSA-N; synonyms (E,E,E)-2,4,7-undecatrienal, nitrosohydrazone; 2,4,7-undecatrienal, nitrosohydrazone, (E,E,E)-; N-(undeca-2,4,7-trienylideneamino)nitrous amide; triacsin C; MetaCyc CPD-14770
(S)-coreximine (cpd35365): formula C19H21NO4, charge 0, mass 327.379; SMILES COc1cc2c(cc1O)C[C@H]1c3cc(O)c(OC)cc3CCN1C2; InChIKey BWUQAWCUJMATJS-HNNXBMFYSA-N; MetaCyc CPD-19604
alpha-D-fructofuranose 6-phosphate (cpd35366): formula C6H11O9P, charge -2, mass 258.121; SMILES O=P([O-])([O-])OC[C@H]1O[C@@](O)(CO)[C@@H](O)[C@@H]1O; InChIKey BGWGXPAPYGQALX-ZXXMMSQZSA-L; MetaCyc CPD-18720
2,6-dibromo-4-(2,4-dibromophenoxy)phenol (cpd35367): formula C12H6Br4O2, charge 0, mass 501.794; SMILES Oc1c(Br)cc(Oc2ccc(Br)cc2Br)cc1Br; InChIKey XPEXQXQNICTMKI-UHFFFAOYSA-N; synonyms para-OH-BDE; MetaCyc CPD-20559; reaction: O2 + 2 H+ + 2 2,4-Dibromophenol + 2 Reduced-ferredoxins <=> 2 H2O + 2 Oxidized-ferredoxins + 2,6-dibromo-4-(2,4-dibromophenoxy)phenol (rxn45419)
(2S,3S,4S,5S)-2,3,4,5-tetrahydroxy-5-(hydroxymethyl)cyclohexan-1-one (cpd35369): formula C7H12O6, charge 0, mass 192.168; SMILES O=C1C[C@](O)(CO)[C@@H](O)[C@H](O)[C@@H]1O; InChIKey JCZFNXYQGNLHDQ-JWXFUTCRSA-N; synonyms (2S,3S,4S,5S)-2,3,4,5-tetrahydroxy-5-(hydroxymethyl)cyclohexanone; 2-epi-valiolone; MetaCyc CPD-18780; ChEBI 131717; reaction: Sedoheptulose7-phosphate => Phosphate + (2S,3S,4S,5S)-2,3,4,5-tetrahydroxy-5-(hydroxymethyl)cyclohexan-1-one (rxn42096)
ambiguine F (cpd35372): formula C26H31ClN2O3, charge 0, mass 454.995; SMILES [C-]#[N+][C@]12[C@@H](O)[C@H](O)C(C)(C)c3[nH]c4cccc5c4c3[C@]1(O)[C@H](C[C@@H](Cl)[C@]2(C)C=C)C5(C)C; InChIKey UZVWRTZJFCDKBF-OODLVNIASA-N; MetaCyc CPD-20782
phosphatidylglycerol (1-cis-vaccenoyl, 2-palmitoleoyl) (cpd35373): formula C40H74O10P, charge -1, mass 745.992; SMILES CCCCCC/C=C\CCCCCCCCCC(=O)OC[C@H](COP(=O)([O-])OC[C@@H](O)CO)OC(=O)CCCCCCC/C=C\CCCCCC; InChIKey ICYKSOZJGJBBNU-GFJSAGKOSA-M; MetaCyc CPD-18394
S-(phenyl-benzyl)-glutatione (cpd35375): formula C23H26N3O6S, charge -1, mass 472.535; SMILES [NH3+][C@@H](CCC(=O)N[C@@H](CSCc1ccc(-c2ccccc2)cc1)C(=O)NCC(=O)[O-])C(=O)[O-]; InChIKey QWWOQYNQIWYAGB-OALUTQOASA-M; MetaCyc CPD-21163
(4R,6R)-actinol (cpd35376): formula C9H16O2, charge 0, mass 156.224; SMILES C[C@@H]1C[C@@H](O)CC(C)(C)C1=O; InChIKey CSPVUHYZUZZRGF-RNFRBKRXSA-N; synonyms (4R,6R)-hydroxy-2,2,6-trimethylcyclohexanone; (4R)-hydroxy-(6R)-2,2,6-trimethylcyclohexanone; MetaCyc CPD-21423; ChEBI 86399; reaction: NAD + (4R,6R)-actinol <=> NADH + H+ + (6R)-2,2,6-trimethyl-1,4-cyclohexanedione (rxn41801)
xenorhabdin III (cpd35377): formula C13H18N2O2S2, charge 0, mass 298.417; SMILES CCCCCCCC(=O)Nc1c2sscc-2[nH]c1=O; InChIKey KMGWVOLORMQZAF-UHFFFAOYSA-N; MetaCyc CPD-17944
1,2,3-benzenetricarboxylate (cpd35378): formula C9H3O6, charge -3, mass 207.119; SMILES O=C([O-])c1cccc(C(=O)[O-])c1C(=O)[O-]; InChIKey UJMDYLWCYJJYMO-UHFFFAOYSA-K; synonyms 1,2,3-benzenetricarboxylic acid; MetaCyc CPD-20936
26-degluco-protodioscin (cpd35379): formula C45H74O17, charge 0, mass 887.069; SMILES C[C@@H](CO)CC[C@@]1(O)O[C@H]2C[C@H]3[C@@H]4CC=C5C[C@@H](O[C@@H]6O[C@H](CO)[C@@H](O[C@@H]7O[C@@H](C)[C@H](O)[C@@H](O)[C@H]7O)[C@H](O)[C@H]6O[C@@H]6O[C@@H](C)[C@H](O)[C@@H](O)[C@H]6O)CC[C@]5(C)[C@H]4CC[C@]3(C)C2[C@@H]1C; InChIKey HTURSHLCTQHPMM-TWNJISSVSA-N; MetaCyc CPD-15472; reaction: H2O + protodioscin <=> D-Glucose + 26-degluco-protodioscin (rxn44932)
4-methyl-4-sulfanylpentan-2-one-[CysGly] conjugate (cpd35380): formula C11H20N2O4S, charge 0, mass 276.35; SMILES CC(=O)CC(C)(C)SC[C@H]([NH3+])C(=O)NCC(=O)[O-]; InChIKey DFJKOEFGUBOEJE-QMMMGPOBSA-N; synonyms S-(4-oxo-2-methylpentan-2-yl)-L-cysteinylglycine; MetaCyc CPD-21132; reaction: H2O + 4-methyl-4-sulfanylpentan-2-one-[CysGly] conjugate <=> Glycine + 4-methyl-4-sulfanylpentan-2-one-[Cys] conjugate (rxn47137)
beta-aflatrem (cpd35381): formula C32H39NO4, charge 0, mass 501.664; SMILES C=CC(C)(C)c1ccc2[nH]c3c(c2c1)C[C@@H]1CC[C@@]2(O)C4=CC(=O)[C@@H]5O[C@@]4(CC[C@]2(C)[C@@]31C)OC5(C)C; InChIKey ONMXSHAELZXSPO-SDPXOEJRSA-N; MetaCyc CPD-16966
1-(4-hydroxy-3-methoxyphenyl)-2-(2-methoxyphenoxy)propane-1,3-diol (cpd35382): formula C17H20O6, charge 0, mass 320.341; SMILES COc1cc(C(O)C(CO)Oc2ccccc2OC)ccc1O; InChIKey PPZSOILKWHVNNS-UHFFFAOYSA-N; synonyms 1-(3-Methoxy-4-hydroxyphenyl)-2-(2-methoxyphenoxy)-1,3-propanediol; 1-(4-Hydroxy-3-methoxyphenyl)-2-(2-methoxyphenoxy)-1,3-propanediol; 1-[4-hydroxy-3-(methyloxy)phenyl]-2-{[2-(methyloxy)phenyl]oxy}propane-1,3-diol; 2-(2-Methoxyphenoxy)-3-(3-methoxy-4-hydroxyphenyl)propane-1,3-diol; 2-Methoxy-4-[1,3-dihydroxy-2-(2-methoxyphenoxy)propyl]phenol; erythro-GGE; threo-GGE; GGBGE; MetaCyc CPD-18523, Erythro-GGE, Guaiacylglycerol-guaiacyl-ether; ChEBI 53650; reaction: H2O2 + 1-(4-hydroxy-3-methoxyphenyl)-2-(2-methoxyphenoxy)propane-1,3-diol => H2O + Glycolaldehyde + Vanillin + Guaiacol (rxn45935)
aurachin RE (cpd35383): formula C25H33NO3, charge 0, mass 395.541; SMILES CC(C)=CC(O)C/C(C)=C/CC/C(C)=C/Cc1c(C)n(O)c2ccccc2c1=O; InChIKey CHMBGHGLJJOOSO-VAKGXLRMSA-N; MetaCyc CPD-15906; reaction: NADPH + O2 + H+ + 9'-hydroxy-aurachin D => H2O + NADP + aurachin RE (rxn46410)
kaempferol 3-O-(4",6"-O-di-p-coumaroyl)-glucoside (cpd35384): formula C39H31O15, charge -1, mass 740.673; SMILES O=C(/C=C/c1ccc(O)cc1)OC[C@H]1O[C@@H](Oc2c(-c3ccc(O)cc3)oc3cc([O-])cc(O)c3c2=O)[C@H](O)[C@@H](O)[C@@H]1OC(=O)/C=C/c1ccc(O)cc1; InChIKey JYRGUBRIXDOXKK-GFKRHWKYSA-M; synonyms kaempferol 3-O-(4"-O-4-coumaroyl)-glucoside; kaempferol 3-O-(4"-O-p-coumaroyl)-glucoside; MetaCyc CPD-14995; reaction: 4-Coumaroyl-CoA + Tribuloside <=> CoA + kaempferol 3-O-(4",6"-O-di-p-coumaroyl)-glucoside (rxn45343)
5-methylbenzimidazolyl cobamide (cpd35386): formula C71H98CoN18O17P, charge 0, mass 1565.569; SMILES CC1=C2[N]3[C@@H]4[C@H](CC(N)=O)[C@@]2(C)CCC(=O)NC[C@@H](C)OP(=O)([O-])O[C@H]2[C@@H](O)[C@H](O[C@@H]2CO)n2c[n+](c5cc(C)ccc52)[Co-3]325([CH2][C@H]3O[C@@H](n6cnc7c(N)ncnc76)[C@H](O)[C@@H]3O)[N+]3=C1[C@@H](CCC(N)=O)C(C)(C)C3=CC1=[N+]2C(=C(C)C2=[N+]5[C@]4(C)[C@@](C)(CC(N)=O)[C@@H]2CCC(N)=O)[C@@](C)(CC(N)=O)[C@@H]1CCC(N)=O; InChIKey PLEJIIQHFAIAAK-RREDJJRCSA-L; synonyms Coalpha-[alpha-(5-methylbenzimidazolyl)]-Cobeta-adenosylcobamide; MetaCyc CPD-20846; reaction: H2O + 5-methylbenzimidazolyl cobamide 5'-phosphate <=> Phosphate + 5-methylbenzimidazolyl cobamide (rxn47805)
saintopin (cpd35387): formula C18H9O7, charge -1, mass 337.265; SMILES O=C1c2cc([O-])cc(O)c2C(=O)c2c1cc1cc(O)cc(O)c1c2O; InChIKey CGFVUVWMYIHGHS-UHFFFAOYSA-M; MetaCyc CPD-16687
2-O-(3'-hydroxyl)phytanyl-3-O-phytanyl-sn-glycero-1-phospho-myo-inositol (cpd35392): formula C49H98O12P, charge -1, mass 910.28; SMILES CC(C)CCC[C@@H](C)CCC[C@@H](C)CCC[C@@H](C)CCOC[C@@H](COP(=O)([O-])O[C@@H]1[C@H](O)[C@H](O)[C@@H](O)[C@H](O)[C@H]1O)OCCC(C)(O)CCC[C@H](C)CCC[C@H](C)CCCC(C)C; InChIKey BIMQTAPDDPVEMF-GDTUEYJVSA-M; synonyms 2-O-(3'-hydroxyl)phytanyl-3-O-phytanyl-sn-glycero-1-phospho-1'-myo-inositol; MetaCyc CPD-19667
beta-L-rhamnofuranose (cpd35395): formula C6H12O5, charge 0, mass 164.158; SMILES C[C@H](O)[C@@H]1O[C@H](O)[C@H](O)[C@@H]1O; InChIKey AFNUZVCFKQUDBJ-QYESYBIKSA-N; MetaCyc CPD-16565